Organism: Schizosaccharomyces pombe
Source: Gene Ontology annotations (PomBase)

Targets (3):
- cdc42 (SPAC110.03), Rho family GTPase Cdc42: target of guanyl-nucleotide exchange factor activity, genetic interaction, PMID 24947517
- rho3 (SPAC23C4.08), Rho family GTPase Rho3: target of guanyl-nucleotide exchange factor activity, genetic interaction, PMID 24947517
- rho4 (SPAC16A10.04), Rho family GTPase Rho4: target of guanyl-nucleotide exchange factor activity, direct assay, PMID 25411334

Protein: gef3
Regulator gene: SPBC29A3.17, RhoGEF for Cdc42/Rho3/Rho4 (Gef3)
